Organism: Desulfomicrobium baculatum DSM 4028
Source: RegPrecise 3
Regulator type: Transcription factor
Regulation mode: activator
Size: 1 genes in 1 operons
Method: comparative genomics reconstruction; positions are relative to the first gene's start codon

Regulated operons:
Operon ald
  Sites: TGGAAATATATGTAACCA at -279 (score 4.7); TGGAAATATTTAGTTCCA at -213 (score 5.2)
  ald (Dbac_3071): Alanine dehydrogenase (EC 1.4.1.1)

Regulon: DVU0569 regulon
Biological process: Amino acid metabolism
Regulator family: Fis
Regulator locus tag: Dbac_2640
Regulog: DVU0569 - Desulfovibrionales
